Curated chemical-gene interactions, Comparative Toxicogenomics Database
Organism: Danio rerio

The compound results in increased expression of mRNA:
- gclc (PMID 25727789)

Effects on cell and tissue processes:
- the compound results in increased embryo development, in Embryo, Nonmammalian, Yolk Sac (PMID 25727789)
- the compound results in increased extracellular matrix assembly, in Embryo, Nonmammalian, Liver (PMID 25727789)
- the compound results in increased inflammatory response, in Embryo, Nonmammalian, Liver (PMID 25727789)
- the compound results in increased necrotic cell death, in Embryo, Nonmammalian, Liver (PMID 25727789)
- the compound results in increased swim bladder maturation, in Embryo, Nonmammalian (PMID 25727789)

Compound: basic fuchsin (MeSH C025485)
